Organism: Homo sapiens

Steps in order:

1. Formation of AT-AC A complex
Reaction: SRSF2 + SRSF1 + U11 snRNP + capped, methylated pre-mRNA:CBC Complex + U12 snRNP + ZRSR2 + SRSF7 + SRSF6 → ATAC A Complex
Compartment: nucleoplasm
U12-type AT-AC introns are distinguished from the major U2-type introns by the consensus sequences of their highly conserved splicing signals. U12 introns have the 5' ss consensus sequence (G/A)TATCCTTT, the branchpoint sequence TTTCCTTAACT and the 3' ss (C/T)AG. Initial recognition of AT-AC introns involves interaction of U12 snRNP with the branch-point sequence and U11 with the 5' ss. Unlike the major splicing pathway, U11 and U12 are in a complex and interact with the pre-mRNA simultaneously, binding in an ATP-dependent manner as a di-snRNP complex and likely bridging the 5' ss and 3' ss region.
Twenty proteins have been identified in the U11/U12 di-snRNP complex including the snRNP Sm proteins B’, B, D3, D2, D1, E, F, and G which are identical to the major splicing pathway Sm proteins. A U2 snRNP core protein complex, SF3b is also found in the U11/U12 di-snRNP, including p14, a protein that interacts with the branchpoint adenosine.
SR proteins are required for formation of A complex in AT-AC splicing. The same SR proteins involved in splicing of the major introns are also active in splicing of AT-AC introns, though, as in the major pathway, there is substrate specificity.
Where:
  U11 snRNP = complex of SNRNP35, U11 snRNA (RNU11), YBX1, PDCD7, SNRNP25, SNRNP48, snRNP Sm core complex
  snRNP Sm core complex = complex of 2xMe-SNRPD1, SNRPE, SNRPG, Me2-R108,R112-SNRPB, SNRPF, SNRPD2, 2xMe-SNRPD3
  2xMe-SNRPD1: with 2 x monomethylated residue
  Me2-R108,R112-SNRPB: with symmetric dimethyl-L-arginine at 108, symmetric dimethyl-L-arginine at 112
  2xMe-SNRPD3: with 2 x monomethylated residue
  capped, methylated pre-mRNA:CBC Complex = complex of pre-mRNA, capped and methylated, Cap Binding Complex (CBC), RNA Polymerase II holoenzyme complex (hyperphosphorylated):TFIIF complex
  Cap Binding Complex (CBC) = complex of NCBP2, NCBP1
  RNA Polymerase II holoenzyme complex (hyperphosphorylated):TFIIF complex = complex of p-POLR2, TFIIF
  p-POLR2 = complex of POLR2J, POLR2G, POLR2H, POLR2E, POLR2L, POLR2B, POLR2K, POLR2I, POLR2D, p-S2,S5(CTD)-POLR2A, POLR2F, POLR2C
  p-S2,S5(CTD)-POLR2A: with O-phospho-L-serine at 1843, O-phospho-L-serine at 1847, O-phospho-L-serine at 1850, O-phospho-L-serine at 1857, O-phospho-L-serine at 1861, O-phospho-L-serine at 1864, O-phospho-L-serine at 1868, O-phospho-L-serine at 1871, O-phospho-L-serine at 1875, O-phospho-L-serine at 1878, O-phospho-L-serine at 1882, O-phospho-L-serine at 1889, O-phospho-L-serine at 1892, O-phospho-L-serine at 1896, O-phospho-L-serine at 1899, O-phospho-L-serine at 1906, O-phospho-L-serine at 1910, O-phospho-L-serine at 1913, O-phospho-L-serine at 1917, O-phospho-L-serine at 1920, O-phospho-L-serine at 1924, O-phospho-L-serine at 1927, O-phospho-L-serine at 1931, O-phospho-L-serine at 1934
  TFIIF = complex of GTF2F2, GTF2F1
  U12 snRNP = complex of SF3B6, SF3B, ZCRB1, ZMAT5, U12 snRNA (RNU12), snRNP Sm core complex, RNPC3
  SF3B = complex of SF3B3, SF3B6, SF3B5, SF3B2, DDX42, SF3B4, SF3B1
  ATAC A Complex = complex of SRSF2, SRSF1, U11 snRNP, capped, methylated pre-mRNA:CBC Complex, U12 snRNP, ZRSR2, SRSF7, SRSF6
Evidence (PubMed): 11333026
Follows, from another pathway: Formation of pre-mRNPs
Followed by: step 2

2. Formation of AT-AC B Complex
Reaction: ATAC A Complex + U4 ATAC:U5:U6 ATAC Complex → ATAC B Complex
Compartment: nucleoplasm
The U4atac/U6atac enters the spliceosome and U6atac snRNA forms base pairing interactions with the 5' ss and also forms base pairing interactions with U12 and U4atac is partially displaced. U5 snRNP, the only snRNP common to both the major and minor splicing pathways, also joins the spliceosome to form the B complex and interacts with nucleotides within the 3' end of the exon flanking the 5' ss (Singh et al.2016, Wu and Krainer 1999).
Where:
  U4 ATAC:U5:U6 ATAC Complex = complex of U4 ATAC snRNP:U6 ATAC snRNP, U5 snRNP
  U4 ATAC snRNP:U6 ATAC snRNP = complex of U4 ATAC snRNP, U6 ATAC snRNP
  U4 ATAC snRNP = complex of U4atac snRNA (RNU4ATAC), snRNP Sm core complex
  U6 ATAC snRNP = complex of U6 ATAC snRNA, snRNP Sm core complex
  U5 snRNP = complex of PRPF8, U5 snRNA (X04293), DDX23, SNRNP200, TXNL4A, SNRNP40, EFTUD2, PRPF6, snRNP Sm core complex
  ATAC B Complex = complex of ATAC A Complex, U4 ATAC:U5:U6 ATAC Complex
Evidence (PubMed): 10207048, 27510544
Followed by: step 3

3. Formation of AT-AC C complex
Reaction: ATAC B Complex → ATAC C Complex + U4 ATAC snRNP
Compartment: nucleoplasm
At the beginning of this reaction, 1 molecule of 'ATAC B Complex' is present. At the end of this reaction, 1 molecule of 'U4 ATAC snRNP', and 1 molecule of 'ATAC C Complex' are present.
This reaction takes place in the 'nucleus' (Pikielny et al.1989, Kreivi et al. 1996).
Where:
  ATAC C Complex = complex of SRSF2, SRSF1, U11 snRNP, U12 snRNP, capped, methylated pre-mRNA:CBC Complex, ZRSR2, U5 snRNP, SRSF7, SRSF6, U6 ATAC snRNP
Evidence (PubMed): 2524422, 8835860
Followed by: step 4

4. ATAC spliceosome mediated Lariat formation,5' splice site cleavage
Reaction: ATAC C Complex → ATAC C Complex with lariat containing 5'-end cleaved mRNA
Compartment: nucleoplasm
At the beginning of this reaction, 1 molecule of 'ATAC C Complex' is present. At the end of this reaction, 1 molecule of 'ATAC C Complex with lariat containing 5'-end cleaved mRNA' is present.
This reaction takes place in the 'nucleus' (Valadkhan and Manley 2001, Valadkhan et al. 2007).
Where:
  ATAC C Complex with lariat containing 5'-end cleaved mRNA = complex of SRSF1, SRSF2, U11 snRNP, U12 snRNP, capped, methylated pre-mRNA:CBC Complex, ZRSR2, U5 snRNP, SRSF7, SRSF6, U6 ATAC snRNP
Evidence (PubMed): 11607023, 17940139
Followed by: step 5

5. ATAC spliceosome mediated 3' splice site cleavage, exon ligation
Reaction: ATAC C Complex with lariat containing 5'-end cleaved mRNA → post exon ligation complex + U11 snRNP + U12 snRNP + U5 snRNP + U6 ATAC snRNP
Compartment: nucleoplasm
At the beginning of this reaction, 1 molecule of 'ATAC C Complex with lariat containing 5'-end cleaved mRNA' is present. At the end of this reaction, 1 molecule of 'U6 ATAC snRNP', 1 molecule of 'post exon ligation complex', 1 molecule of 'U12 snRNP', 1 molecule of 'U11 snRNP', and 1 molecule of 'U5 snRNP' are present.
This reaction takes place in the 'nucleus'.
Where:
  post exon ligation complex = complex of SRSF1, SRSF2, capped, methylated pre-mRNA:CBC Complex, ZRSR2, polyadenylated mRNA with spliced exons, SRSF7, SRSF6
Evidence (PubMed): 19052544

Members (54): DDX23, DDX42, EFTUD2, GTF2F1, GTF2F2, NCBP1, NCBP2, PDCD7, POLR2A, POLR2B, POLR2C, POLR2D, POLR2E, POLR2F, POLR2G, POLR2H, POLR2I, POLR2J, POLR2K, POLR2L, PRPF6, PRPF8, RNPC3, RNU11, RNU12, RNU4ATAC, SF3B1, SF3B2, SF3B3, SF3B4, SF3B5, SF3B6, SNRNP200, SNRNP25, SNRNP35, SNRNP40, SNRNP48, SNRPB, SNRPD1, SNRPD2, SNRPD3, SNRPE, SNRPF, SNRPG, SRSF1, SRSF2, SRSF6, SRSF7, TXNL4A, X04293, YBX1, ZCRB1, ZMAT5, ZRSR2

Name of the pathway: U12 Dependent Splicing
Reactome R-HSA-72165; GO: mRNA splicing, via spliceosome (GO:0000398)

Part of: mRNA Splicing

The splicing of a subset of pre-mRNA introns occurs by a second pathway, designated the AT-AC or U12-dependent splicing pathway. AT-AC introns have highly conserved, non-canonical splice sites that are removed by the AT-AC spliceosome, which contains distinct snRNAs (U11, U12, U4atac, U6atac) that are structurally and functionally analogous to the major spliceosome. U5 snRNA as well as many of the protein factors appear to be conserved between the two spliceosomes.
Evidence (PubMed): 9149533, 10207048